protein kinase N1
Class: enzyme
Family: Protein kinase N (PKN) family
Genes: human PKN1; mouse Pkn1; rat Pkn1

Ligands:
1. Approved drug: tofacitinib (inhibitor, inhibition, non-selective; pIC50 6.9; human; PMID 27572962)
2. RKI-1447 (inhibitor, inhibition; pIC50 9.0; human; PMID 23275831)
3. compound 20 [PMID: 22136433] (inhibitor, inhibition; pIC50 6.5; human; PMID 22136433)
4. staurosporine (inhibitor, inhibition; pIC50 9.0; human; PMID 19397322)